nitrophenylphosphate
Bos taurus, Comparative Toxicogenomics Database, MeSH C008644

Interactions in context:
- ALPI protein results in increased chemical synthesis of nitrophenylphosphate (PMID 1495895)
